11-Ketotestosterone
KEGG compound C14256
Also called: 17beta-Hydroxyandrost-4-ene-3,11-dione

Properties:
- Formula: C19H26O3
- Exact mass: 302.1882
- Mol weight: 302.41

Classification:
- Lipids > ST  Sterol lipids > ST02 Steroids > ST0202 C19 steroids (androgens) and derivatives

Cross-references:
- CAS: 564-35-2
- PubChem: 7847066
- LIPIDMAPS: LMST02020120
- NIKKAJI: J381.141G
